ferric enterobactin receptor PirA (pirA, PA0931); also called pirA

Organism: Pseudomonas aeruginosa PAO1
Location: Outer Membrane
General function: siderophore transport, transport, enterobactin transport
Specific function: iron ion binding, siderophore transmembrane transporter activity, receptor activity, transporter activity, enterobactin transporter activity, siderophore uptake transmembrane transporter activity

Gene Ontology:
Component: membrane
Function: iron ion binding; siderophore transmembrane transporter activity; receptor activity; transporter activity; enterobactin transporter activity; siderophore uptake transmembrane transporter activity
Process: siderophore transport; transport; enterobactin transport